epi-neemfruitin B + acetyl-CoA = 7-acetyl-epi-neemfruitin B + CoA
Rhea reaction RHEA:80335

Left side:
- epi-neemfruitin B: CHEBI:231467; formula C32H46O6, charge 0; SMILES CC(=O)O[C@@H]1O[C@@H]([C@@H]2OC2(C)C)C[C@H]1[C@@H]1CC=C2[C@]3(C)[C@H](O)C[C@H]4C(C)(C)C(=O)C=C[C@]4(C)[C@H]3CC[C@]21C
- acetyl-CoA [acetyl-CoA(4−)]: CHEBI:57288; formula C23H34N7O17P3S, charge -4; SMILES CC(=O)SCCNC(=O)CCNC(=O)[C@H](O)C(C)(C)COP(=O)([O-])OP(=O)([O-])OC[C@H]1O[C@@H](n2cnc3c(N)ncnc32)[C@H](O)[C@@H]1OP(=O)([O-])[O-]
Right side:
- 7-acetyl-epi-neemfruitin B: CHEBI:231469; formula C34H48O7, charge 0; SMILES CC(=O)O[C@@H]1O[C@@H]([C@@H]2OC2(C)C)C[C@H]1[C@@H]1CC=C2[C@@]3(C)[C@H](CC[C@]21C)[C@@]1(C)C=CC(=O)C(C)(C)[C@@H]1C[C@H]3OC(C)=O
- CoA [coenzyme A(4−)]: CHEBI:57287; formula C21H32N7O16P3S, charge -4; SMILES CC(C)(COP(=O)([O-])OP(=O)([O-])OC[C@H]1O[C@@H](n2cnc3c(N)ncnc32)[C@H](O)[C@@H]1OP(=O)([O-])[O-])[C@@H](O)C(=O)NCCC(=O)NCCS
Reaction SMILES (left to right): [H][C@]12CC[C@]3(C)C(=CC[C@@]3([H])[C@@H]3C[C@H]([C@@H]4OC4(C)C)O[C@H]3OC(C)=O)[C@]1(C)[C@H](O)C[C@@]1([H])C(C)(C)C(=O)C=C[C@]21C.CC(=O)SCCNC(=O)CCNC(=O)[C@H](O)C(C)(C)COP(=O)([O-])OP(=O)([O-])OC[C@H]1O[C@@H](N2C=NC3=C2N=CN=C3N)[C@H](O)[C@@H]1OP(=O)([O-])[O-]>>[H][C@]12CC[C@]3(C)C(=CC[C@@]3([H])[C@@H]3C[C@H]([C@@H]4OC4(C)C)O[C@H]3OC(C)=O)[C@]1(C)[C@H](OC(C)=O)C[C@@]1([H])C(C)(C)C(=O)C=C[C@]21C.CC(C)(COP(=O)([O-])OP(=O)([O-])OC[C@H]1O[C@@H](N2C=NC3=C2N=CN=C3N)[C@H](O)[C@@H]1OP(=O)([O-])[O-])[C@@H](O)C(=O)NCCC(=O)NCCS
Status: approved, chemically balanced.

Enzymes curated in Swiss-Prot (1 proteins, 1 organisms):
- Melia azedarach (Chinaberry tree): L7AT, Epi-neemfruitin B 7-O-acetyltransferse L7AT (P0DXH6; physiological direction left-to-right; experimental; PMID:36701471)

Literature: PMID:36701471
